ASB3: innate immunity interactions
Curated in InnateDB. Organism: Homo sapiens.

- ASB3 interacts with TNFRSF1B (physical association). anti tag coimmunoprecipitation, kidney cell line, PMID 15899873; antibody array, kidney cell line, PMID 15899873; affinity chromatography technology, PMID 15899873
- CUL5 interacts with ASB3 (physical association). affinity chromatography technology, PMID 17353931; affinity chromatography technology, PMID 21145461; affinity chromatography technology, PMID 18187417; anti tag coimmunoprecipitation, epithelial cell, embryonic kidney cell line, PMID 21145461; affinity chromatography technology, PMID 24337577
- Complex of 3 interactors (physical association). anti tag coimmunoprecipitation, kidney cell line, PMID 15899873
- TCEB1 interacts with ASB3 (physical association). anti tag coimmunoprecipitation, kidney cell line, PMID 15899873; affinity chromatography technology, PMID 15899873; affinity chromatography technology, PMID 18187417; affinity chromatography technology, PMID 24337577